Category: Striated
Organism: Homo sapiens
Source: UniProt tissue, tissue

Members (4):
1. ISG15, SSX1, SSX2, TNXB